Caption: (A) Engineering levopimaradiene synthesis in E. coli. A plant-derived pathway was constructed by introducing T. chinensis ggpps and G. biloba lps codon-optimized genes. To amplify the endogenous precursor pools of GGPPS substrates (IPP and DMAPP), copy numbers of rate-limiting steps (dxs, idi, ispD, ispF) in the MEP pathway were amplified by additional episomal expression. (B) General reaction mechanism of “LPS-type” enzymes. Levopimaradiene, the major product of G. biloba LPS is the gateway precursor of ginkgolides. Coproducts of LPS include abietadiene, neoabiatadiene, and sandaracopimaradiene that stem from the different deprotonation patterns throughout intermediates in the reaction cascade.
Paper: Combining metabolic and protein engineering of a terpenoid biosynthetic pathway for overproduction and selectivity control. Effendi Leonard, et al. Proc Natl Acad Sci U S A. 2010 Aug 3;107(31):13654-13659. PMC2922259, F1
Pathway figure: Engineering levopimaradiene synthesis in E
